Regulator: ZNF726 (zinc finger protein 726)
Species: Homo sapiens
Database: CollecTRI2
Regulator class: DNA-binding transcription factor
Content: signed links from curated resources and from text mining of abstracts (ExTRI2); counts in brackets are statements of an increase or a decrease

Activated targets (1):
- LDLR (low density lipoprotein receptor): ExTRI2; PMID 37192271
